Pathway: GPCR_Prostate CancerCancer (part 2 of 2)
Organism: Homo sapiens
SIGNOR pathway: SIGNOR-GPCR_Prostate_Cancer

Causal relations, from stimulus to outcome:
PTGER4 up-regulates the activity of GNAS by binding.
  Evidence (PMID 31160049; Homo sapiens; GPCR-Ga dataset): Here we systematically quantified ligand-induced interactions between 148 GPCRs and all 11 unique G alpha subunit C-termini. For each receptor, we probed chimeric G alpha subunit activation via a transforming growth factor-alpha (TGF alpha) shedding response in HEK293 cells lacking endogenous Gq/11- and G12/13- signaling.   We defined positive coupling if any member of the subfamily scored LogRAi ≥ -1 and negative coupling if all of the members scored LogRAi < -1 (Figure 3A-B). ROC analysis gives AUC = 0.78 (Figure S4A) when considering high-confidence known coupling data and suggested a threshold of LogRAi ≥ -1.0 for defining true couplings.   The score associated to this interaction has a LogRAi ≥ -1.0.

PPARG (Peroxisome proliferator-activated receptor gamma) down-regulates the activity of PTEN.
  Evidence (PMID 23128507; Homo sapiens; PAX8-PPARγ fusion protein): The PAX8-PPARγ rearrangement leads to strong induction of the PPARγ protein and the consequent abrogation of the normal PPARγ function. PPARγ overexpression abolishes the PTEN-inhibitory effect on immunoactive AKT, which in turn induces the PI3K signaling pathway.

PPARG down-regulates HDAC1 by relocalization.
  Evidence (PMID 16431920; Homo sapiens): These data suggest that c/ebp beta activates a single unified pathway of adipogenesis involving its stimulation of ppargamma expression, which then activates c/ebp alpha expression by dislodging hdac1 from the promoter for degradation in the proteasome

PTGER2 (Prostaglandin E2 receptor EP2 subtype) up-regulates the activity of GNAL by binding.
  Evidence (PMID 31160049; Homo sapiens, HEK-293A cell; GPCR-Ga dataset): Here we systematically quantified ligand-induced interactions between 148 GPCRs and all 11 unique G alpha subunit C-termini. For each receptor, we probed chimeric G alpha subunit activation via a transforming growth factor-alpha (TGF alpha) shedding response in HEK293 cells lacking endogenous Gq/11- and G12/13- signaling.   We defined positive coupling if any member of the subfamily scored LogRAi ≥ -1 and negative coupling if all of the members scored LogRAi < -1 (Figure 3A-B). ROC analysis gives AUC = 0.78 (Figure S4A) when considering high-confidence known coupling data and suggested a threshold of LogRAi ≥ -1.0 for defining true couplings.   The score associated to this interaction has a LogRAi ≥ -1.0.

PTGER2 up-regulates GNAS by binding.
  Evidence (PMID 16293724; Homo sapiens): Pge2 receptors are coupled to the g protein gs, which causes accumulation of cyclic adenosine monophosphate (camp) and activates protein kinase a (pka), we confirmed that pge2 treatment or transfection of cells with the active catalytic subunit of pka also stimulated the activity of a camp-responsive-elementdriven reporter gene (cre-luc).

BDKRB1 (B1 bradykinin receptor) up-regulates the activity of GNA15 by binding.
  Evidence (PMID 31160049; Homo sapiens, HEK-293A cell; GPCR-Ga dataset): Here we systematically quantified ligand-induced interactions between 148 GPCRs and all 11 unique G alpha subunit C-termini. For each receptor, we probed chimeric G alpha subunit activation via a transforming growth factor-alpha (TGF alpha) shedding response in HEK293 cells lacking endogenous Gq/11- and G12/13- signaling.   We defined positive coupling if any member of the subfamily scored LogRAi ≥ -1 and negative coupling if all of the members scored LogRAi < -1 (Figure 3A-B). ROC analysis gives AUC = 0.78 (Figure S4A) when considering high-confidence known coupling data and suggested a threshold of LogRAi ≥ -1.0 for defining true couplings.   The score associated to this interaction has a LogRAi ≥ -1.0.

BDKRB1 up-regulates the activity of GNA14 by binding.
  Evidence (PMID 31160049; Homo sapiens, HEK-293A cell; GPCR-Ga dataset): Here we systematically quantified ligand-induced interactions between 148 GPCRs and all 11 unique G alpha subunit C-termini. For each receptor, we probed chimeric G alpha subunit activation via a transforming growth factor-alpha (TGF alpha) shedding response in HEK293 cells lacking endogenous Gq/11- and G12/13- signaling.   We defined positive coupling if any member of the subfamily scored LogRAi ≥ -1 and negative coupling if all of the members scored LogRAi < -1 (Figure 3A-B). ROC analysis gives AUC = 0.78 (Figure S4A) when considering high-confidence known coupling data and suggested a threshold of LogRAi ≥ -1.0 for defining true couplings.   The score associated to this interaction has a LogRAi ≥ -1.0.

BDKRB1 up-regulates the activity of GNAQ by binding.
  Evidence (PMID 31160049; Homo sapiens, HEK-293A cell; GPCR-Ga dataset): Here we systematically quantified ligand-induced interactions between 148 GPCRs and all 11 unique G alpha subunit C-termini. For each receptor, we probed chimeric G alpha subunit activation via a transforming growth factor-alpha (TGF alpha) shedding response in HEK293 cells lacking endogenous Gq/11- and G12/13- signaling.   We defined positive coupling if any member of the subfamily scored LogRAi ≥ -1 and negative coupling if all of the members scored LogRAi < -1 (Figure 3A-B). ROC analysis gives AUC = 0.78 (Figure S4A) when considering high-confidence known coupling data and suggested a threshold of LogRAi ≥ -1.0 for defining true couplings.   The score associated to this interaction has a LogRAi ≥ -1.0.

BDKRB1 up-regulates the activity of GNAO1 by binding.
  Evidence (PMID 31160049; Homo sapiens, HEK-293A cell; GPCR-Ga dataset): Here we systematically quantified ligand-induced interactions between 148 GPCRs and all 11 unique G alpha subunit C-termini. For each receptor, we probed chimeric G alpha subunit activation via a transforming growth factor-alpha (TGF alpha) shedding response in HEK293 cells lacking endogenous Gq/11- and G12/13- signaling.   We defined positive coupling if any member of the subfamily scored LogRAi ≥ -1 and negative coupling if all of the members scored LogRAi < -1 (Figure 3A-B). ROC analysis gives AUC = 0.78 (Figure S4A) when considering high-confidence known coupling data and suggested a threshold of LogRAi ≥ -1.0 for defining true couplings.   The score associated to this interaction has a LogRAi ≥ -1.0.

BDKRB1 up-regulates the activity of GNAI3 by binding.
  Evidence (PMID 31160049; Homo sapiens, HEK-293A cell; GPCR-Ga dataset): Here we systematically quantified ligand-induced interactions between 148 GPCRs and all 11 unique G alpha subunit C-termini. For each receptor, we probed chimeric G alpha subunit activation via a transforming growth factor-alpha (TGF alpha) shedding response in HEK293 cells lacking endogenous Gq/11- and G12/13- signaling.   We defined positive coupling if any member of the subfamily scored LogRAi ≥ -1 and negative coupling if all of the members scored LogRAi < -1 (Figure 3A-B). ROC analysis gives AUC = 0.78 (Figure S4A) when considering high-confidence known coupling data and suggested a threshold of LogRAi ≥ -1.0 for defining true couplings.   The score associated to this interaction has a LogRAi ≥ -1.0.

BDKRB1 up-regulates the activity of GNAI1 by binding.
  Evidence (PMID 31160049; Homo sapiens, HEK-293A cell; GPCR-Ga dataset): Here we systematically quantified ligand-induced interactions between 148 GPCRs and all 11 unique G alpha subunit C-termini. For each receptor, we probed chimeric G alpha subunit activation via a transforming growth factor-alpha (TGF alpha) shedding response in HEK293 cells lacking endogenous Gq/11- and G12/13- signaling.   We defined positive coupling if any member of the subfamily scored LogRAi ≥ -1 and negative coupling if all of the members scored LogRAi < -1 (Figure 3A-B). ROC analysis gives AUC = 0.78 (Figure S4A) when considering high-confidence known coupling data and suggested a threshold of LogRAi ≥ -1.0 for defining true couplings.   The score associated to this interaction has a LogRAi ≥ -1.0.

BDKRB1 up-regulates the activity of GNAL by binding.
  Evidence (PMID 31160049; Homo sapiens, HEK-293A cell; GPCR-Ga dataset): Here we systematically quantified ligand-induced interactions between 148 GPCRs and all 11 unique G alpha subunit C-termini. For each receptor, we probed chimeric G alpha subunit activation via a transforming growth factor-alpha (TGF alpha) shedding response in HEK293 cells lacking endogenous Gq/11- and G12/13- signaling.   We defined positive coupling if any member of the subfamily scored LogRAi ≥ -1 and negative coupling if all of the members scored LogRAi < -1 (Figure 3A-B). ROC analysis gives AUC = 0.78 (Figure S4A) when considering high-confidence known coupling data and suggested a threshold of LogRAi ≥ -1.0 for defining true couplings.   The score associated to this interaction has a LogRAi ≥ -1.0.

BDKRB1 up-regulates the activity of GNAS by binding.
  Evidence (PMID 31160049; Homo sapiens; GPCR-Ga dataset): Here we systematically quantified ligand-induced interactions between 148 GPCRs and all 11 unique G alpha subunit C-termini. For each receptor, we probed chimeric G alpha subunit activation via a transforming growth factor-alpha (TGF alpha) shedding response in HEK293 cells lacking endogenous Gq/11- and G12/13- signaling.   We defined positive coupling if any member of the subfamily scored LogRAi ≥ -1 and negative coupling if all of the members scored LogRAi < -1 (Figure 3A-B). ROC analysis gives AUC = 0.78 (Figure S4A) when considering high-confidence known coupling data and suggested a threshold of LogRAi ≥ -1.0 for defining true couplings.   The score associated to this interaction has a LogRAi ≥ -1.0.

GNAQ (Guanine nucleotide-binding protein G(q) subunit alpha) up-regulates PLCB1 by binding.
  Evidence (PMID 8245028; Homo sapiens): The beta- but not the gamma- and delta-type isozymes of inositol phospholipid-specific phospholipase c (plc) are activated by g protein alpha q and beta gamma subunits.

GNAQ up-regulates the activity of BTK by binding.
  Evidence (PMID 9305846; Spodoptera frugiperda, SF-9 cell): AlF− 4-activated Gaq-GDP increased Btk activity as expected, whereas AlF− 4 alone had no stimulatory effect (Table 1), so we conclude that Gaq directly stimulates Btk kinase activity

GNAQ up-regulates RHOA by binding.
  Evidence (PMID 17606614; Homo sapiens): Recently, the dbl-family guanine nucleotide exchange factor (gef) p63rhogef/geft has been described as a novel mediator of galpha(q/11) signaling to rhoa based on its ability to synergize with galpha(q/11) resulting in enhanced rhoa signaling in cells.

CXCR4 (C-X-C chemokine receptor type 4) up-regulates the activity of GNAI1 by binding.
  Evidence (PMID 33073183; Homo sapiens, HEK-293 cell): Using this model, we have reported that CXCL12 activates Gi1, Gi2, or Gi3 heterotrimeric G proteins in a concentration-dependent manner

GNAI1 (Guanine nucleotide-binding protein G(i) subunit alpha-1) down-regulates Cell_invasion (phenotype).
  Evidence (PMID 23691483; Homo sapiens, SNU-387 cell): Taken together, these observations indicate that GNAI1 is a negative regulator of HCC migration and invasion, similar to its family member GNAI2.

GNAI1 down-regulates Metastasis (phenotype).
  Evidence (PMID 23691483; Homo sapiens, SNU-387 cell): GNAI1 can signifi cantly inhibit the migration and metastasis of HCC cells.

GNAI1 down-regulates Cell_migration (phenotype).
  Evidence (PMID 23691483; Homo sapiens, SNU-387 cell): GNAI1 can signifi cantly inhibit the migration and metastasis of HCC cells.

GNAI1 down-regulates the activity of ADCY1 by binding.
  Evidence (PMID 19703466; Homo sapiens): GTP-bound, active WT Gαi1 acts to inhibit AC, resulting in a decreased concentration of intracellular cAMP.

GNAI1 down-regulates 3',5'-cyclic AMP (small molecule) (indirect).
  Evidence (PMID 23994464; Homo sapiens): The G alpha I subunit inhibits adenylyl cyclase activity and therefore reduces cytoplasmic cAMP levels

GNA12 (Guanine nucleotide-binding protein subunit alpha-12) up-regulates the activity of BTK by binding.
  Evidence (PMID 9796816; Homo sapiens, HEK-293 cell): Here we show that Ga12 binds directly to, and stimulates the activity of, Bruton's tyrosine kinase (Btk) and a Ras GTPase-activating protein, Gap1m, in vitro and in vivo

GNA12 up-regulates RHOA by binding.
  Evidence (PMID 23450633; Homo sapiens): Ga12/13 recruitment of rho-gefs causes rhoa activation and f-actin assembly, which promotes lats1/lat2 inactivation by an unknown, but myosin-independent mechanism.

GNA13 (Guanine nucleotide-binding protein subunit alpha-13) down-regulates the activity of ERK1/2 (protein family) by phosphorylation (indirect).
  Evidence (PMID 37392861; Homo sapiens, U-118MG cell): Western blots revealed that GNA13 knockdown and overexpression upregulated and inhibited the phosphorylation of ERKs, respectively. Moreover, GNA13 was the upstream of ERKs signaling to regulating ERKs phosphorylation level

GNA13 up-regulates RHOA by binding.
  Evidence (PMID 23450633; Homo sapiens): Ga12/13 recruitment of rho-gefs causes rhoa activation and f-actin assembly, which promotes lats1/lat2 inactivation by an unknown, but myosin-independent mechanism.

EZH2 (Histone-lysine N-methyltransferase EZH2) up-regulates the activity of AR by binding.
  Evidence (PMID 23239736; Homo sapiens): This study demonstrates that phosphorylation of EZH2 at Ser21, mediated directly or indirectly by the PI3K-Akt pathway, can switch its function from a Polycomb repressor to a transcriptional coactivator of AR (and potentially other factors).

LPAR1 (Lysophosphatidic acid receptor 1) up-regulates the activity of GNA15 by binding.
  Evidence (PMID 31160049; Homo sapiens, HEK-293A cell; GPCR-Ga dataset): Here we systematically quantified ligand-induced interactions between 148 GPCRs and all 11 unique G alpha subunit C-termini. For each receptor, we probed chimeric G alpha subunit activation via a transforming growth factor-alpha (TGF alpha) shedding response in HEK293 cells lacking endogenous Gq/11- and G12/13- signaling.   We defined positive coupling if any member of the subfamily scored LogRAi ≥ -1 and negative coupling if all of the members scored LogRAi < -1 (Figure 3A-B). ROC analysis gives AUC = 0.78 (Figure S4A) when considering high-confidence known coupling data and suggested a threshold of LogRAi ≥ -1.0 for defining true couplings.   The score associated to this interaction has a LogRAi ≥ -1.0.

LPAR1 up-regulates the activity of GNA14 by binding.
  Evidence (PMID 31160049; Homo sapiens, HEK-293A cell; GPCR-Ga dataset): Here we systematically quantified ligand-induced interactions between 148 GPCRs and all 11 unique G alpha subunit C-termini. For each receptor, we probed chimeric G alpha subunit activation via a transforming growth factor-alpha (TGF alpha) shedding response in HEK293 cells lacking endogenous Gq/11- and G12/13- signaling.   We defined positive coupling if any member of the subfamily scored LogRAi ≥ -1 and negative coupling if all of the members scored LogRAi < -1 (Figure 3A-B). ROC analysis gives AUC = 0.78 (Figure S4A) when considering high-confidence known coupling data and suggested a threshold of LogRAi ≥ -1.0 for defining true couplings.   The score associated to this interaction has a LogRAi ≥ -1.0.

LPAR1 up-regulates the activity of GNAO1 by binding.
  Evidence (PMID 31160049; Homo sapiens, HEK-293A cell; GPCR-Ga dataset): Here we systematically quantified ligand-induced interactions between 148 GPCRs and all 11 unique G alpha subunit C-termini. For each receptor, we probed chimeric G alpha subunit activation via a transforming growth factor-alpha (TGF alpha) shedding response in HEK293 cells lacking endogenous Gq/11- and G12/13- signaling.   We defined positive coupling if any member of the subfamily scored LogRAi ≥ -1 and negative coupling if all of the members scored LogRAi < -1 (Figure 3A-B). ROC analysis gives AUC = 0.78 (Figure S4A) when considering high-confidence known coupling data and suggested a threshold of LogRAi ≥ -1.0 for defining true couplings.   The score associated to this interaction has a LogRAi ≥ -1.0.

LPAR1 up-regulates the activity of GNAI3 by binding.
  Evidence (PMID 31160049; Homo sapiens, HEK-293A cell; GPCR-Ga dataset): Here we systematically quantified ligand-induced interactions between 148 GPCRs and all 11 unique G alpha subunit C-termini. For each receptor, we probed chimeric G alpha subunit activation via a transforming growth factor-alpha (TGF alpha) shedding response in HEK293 cells lacking endogenous Gq/11- and G12/13- signaling.   We defined positive coupling if any member of the subfamily scored LogRAi ≥ -1 and negative coupling if all of the members scored LogRAi < -1 (Figure 3A-B). ROC analysis gives AUC = 0.78 (Figure S4A) when considering high-confidence known coupling data and suggested a threshold of LogRAi ≥ -1.0 for defining true couplings.   The score associated to this interaction has a LogRAi ≥ -1.0.

LPAR1 up-regulates the activity of GNAI1 by binding.
  Evidence (PMID 31160049; Homo sapiens, HEK-293A cell; GPCR-Ga dataset): Here we systematically quantified ligand-induced interactions between 148 GPCRs and all 11 unique G alpha subunit C-termini. For each receptor, we probed chimeric G alpha subunit activation via a transforming growth factor-alpha (TGF alpha) shedding response in HEK293 cells lacking endogenous Gq/11- and G12/13- signaling.   We defined positive coupling if any member of the subfamily scored LogRAi ≥ -1 and negative coupling if all of the members scored LogRAi < -1 (Figure 3A-B). ROC analysis gives AUC = 0.78 (Figure S4A) when considering high-confidence known coupling data and suggested a threshold of LogRAi ≥ -1.0 for defining true couplings.   The score associated to this interaction has a LogRAi ≥ -1.0.

LPAR1 up-regulates GNA13 by binding.
  Evidence (PMID 15856019; Mus musculus, NIH-3T3 cell): Lysophosphatidic acid (lpa), a major g protein coupled receptor (gpcr)-activating ligand present in serum, elicits growth factor like responses by stimulating specific gpcrs coupled to heterotrimeric g proteins such as g(i), g(q), and g12/13.

LPAR1 up-regulates GNAQ by binding.
  Evidence (PMID 20331961; Homo sapiens): The receptor, now called lpa1, is a gpcr that couples to heterotrimeric g proteins (gi, gq, g12/13alpha subunits)

LPAR1 up-regulates GNA12 by binding.
  Evidence (PMID 20331961; Homo sapiens): The receptor, now called lpa1, is a gpcr that couples to heterotrimeric g proteins (gi, gq, g12/13alpha subunits).

NKX3-1 (Homeobox protein Nkx-3.1) represses the expression of AR by transcriptional regulation.
  Evidence (PMID 16697957; Homo sapiens): Whereas androgen receptor (AR) positively regulates NKX3.1 expression, NKX3.1 negatively modulates AR transcription and consequently the AR-associated signaling events.

NKX3-1 down-regulates the activity of AKT (protein family).
  Evidence (PMID 16697957; Homo sapiens): NKX3.1 negatively regulates AKT activity in an AR-dependent manner

NKX3-1 down-regulates the activity of HDAC1 by binding.
  Evidence (PMID 16697957; Homo sapiens): NKX3.1 also binds HDAC1 and releases p53 from p53-MDM2-HDAC1 complex, promoting p53 acetylation and activity.

NKX3-1 stabilizes TP53 (indirect).
  Evidence (PMID 16697957; Homo sapiens): NKX3.1 stabilizes p53.NKX3.1 can physically associate with HDAC1 and promotes p53 acetylation by recruiting HDAC1 from p53-MDM2-HDAC1 complex

3',5'-cyclic AMP (small molecule) up-regulates PRKACA by chemical activation.
  Evidence (PMID 22863277; Homo sapiens, HEK-293 cell): The cAMP signaling cascade can activate protein kinase a (PKA)

UBE2C (Ubiquitin-conjugating enzyme E2 C) down-regulates Mitotic_checkpoint (phenotype) (indirect).
  Evidence (PMID 19632176; Homo sapiens): The evolution of prostate cancer from an androgen-dependent state (ADPCa) to one that is androgen-independent (AIPCa) marks its lethal progression. The androgen receptor (AR) is essential in both, though its function in AIPCa is poorly understood. We have defined the direct AR-dependent target genes in both AIPCa and ADPCa by generating AR-dependent gene expression profiles and AR cistromes. In contrast to ADPCa, AR selectively up-regulates M-phase cell cycle genes in AIPCa including UBE2C, a gene that inactivates the M-phase checkpoint.

TMPRSS2 (Transmembrane protease serine 2) increases the expression of HGF by transcriptional regulation.
  Evidence (PMID 25122198; Homo sapiens): we identified pro-hepatocyte growth factor (HGF) as a TMPRSS2 substrate and confirmed that HGF and it's cognate receptor c-Met are activated in prostate cancers expressing TMPRSS2, a finding that also associated with the acquisition of a pro-invasive mesenchymal gene expression program.

TP53 (Cellular tumor antigen p53) down-regulates Proliferation (phenotype) (indirect).
  Evidence (PMID 7667317; Homo sapiens, fibroblast): P53 controls both the G2/M and the G1 cell cycle checkpoints and mediates reversible growth arrest in human fibroblasts

TP53 increases the expression of MDM2 by transcriptional regulation (indirect).
  Evidence (PMID 7958853; Mus musculus): The p53 tumor suppressor protein trans-activates mdm2 itself, which is therefore considered a component of a p53 negative feedback loop.

CREB1 (Cyclic AMP-responsive element-binding protein 1) up-regulates Proliferation (phenotype) (indirect).
  Evidence (PMID 20660310; Mus musculus, lung): Beta-catenin/CBP-driven transcription is critical for maintenance of an undifferentiated/proliferative state

CREB1 increases the expression of HES1 by transcriptional regulation (indirect).
  Evidence (PMID 14614508; Mus musculus, liver): HES-1 is a direct CREB target in vivo.

CREB1 up-regulates Survival (phenotype) (indirect).
  Evidence (PMID 20660310; Homo sapiens): beta-catenin/CBP-driven transcription is critical for maintenance of an undifferentiated/proliferative state

GNA11 (Guanine nucleotide-binding protein subunit alpha-11) up-regulates the activity of PLCB1 by binding.
  Evidence (PMID 27515033; Homo sapiens): TRH-R1 receptor, which is coupled to Gq/11 protein, activates phospholipase C, mobilizes calcium and activates protein kinase C.

GNAL (Guanine nucleotide-binding protein G(olf) subunit alpha) up-regulates the activity of ADCY1 by binding.
  Evidence (PMID 21303898; Homo sapiens, dopaminergic neuron): D1-class dopamine receptors (D1 and D5) activate the G s/olf family of G proteins to stimulate cAMP produc tion by AC and are found exclusively postsynaptically on dopamine-receptive cells, such as GABA-ergic medium spiny neurons (MSNs) in the striatum.

PTEN (Phosphatidylinositol 3,4,5-trisphosphate 3-phosphatase and dual-specificity protein phosphatase PTEN) up-regulates the activity of AR by dephosphorylation at Ser83 (QQQQQETsPRQQQQQ) (indirect).
  Evidence (PMID 24480624; Homo sapiens): Furthermore, PTEN depletion increased AR protein instability, and this effect was further enhanced by p300 silencing in LAPC4 cells . Our data demonstrate that loss of PTEN increases AR phosphorylation at Ser81 and that Ser81 phosphorylation acts as a molecular beacon that is required for the binding of p300, a key event that subsequently leads to AR acetylation, inhibition of AR ubiquitination and AR stabilization (XREF_FIG).

PTEN stabilizes NKX3-1 by dephosphorylation at Thr179 (FQNRRYKtKRKQLSS).
  Evidence (PMID 31213464; Homo sapiens): Loss of PTEN Accelerates NKX3.1 Degradation to Promote Prostate Cancer Progression. PTEN was also able to dephosphorylate NKX3.1 at threonine 179, a target of protein kinase C, but not threonine residues 89 and 93, targeted by casein kinase 2 .

PTEN down-regulates the activity of CREB1 by dephosphorylation at Ser119 (EILSRRPsYRKILND).
  Evidence (PMID 21385900; Mus musculus, MEF cell): Our study demonstrates that PTEN can dephosphorylate CREB at Ser133 and that PTEN protein phosphatase activity is required for CREB dephosphoryation. Moreover, we use both in vitro and in vivo experiments to show PTEN can dephosphorylate CREB in a phosphatase-dependent manner, suggesting that CREB is a substrate of PTEN nuclear phosphatase. Loss of Pten results in an elevated RNA level of multiple CREB transcriptional targets and increased cell proliferation, which can be reversed by a nonphosphorylatable CREB mutant or knockdown of CREB. These data reveal a mechanism for PTEN modulation of CREB-mediated gene transcription and cell growth.

PTEN down-regulates the activity of AKT (protein family) (indirect).
  Evidence (PMID 19903340; Homo sapiens, DU-145 cell): PTEN-mediated suppression of the PI3K/AKT pathway is well established, accumulating evidence suggests that nuclear PTEN also plays a critical role in tumor suppression

PTEN down-regulates the quantity of PIP3 (small molecule) by chemical modification.
  Evidence (PMID 11875759; Homo sapiens): PTEN dephosphorylates PI3P, lowering its cellular levels and resulting in the down-regulation of AKT.

PTEN down-regulates the activity of PIK3CA (indirect).
  Evidence (PMID 18794881; Homo sapiens): The pten tumour suppressor is a lipid and protein phosphatase that inhibits phosphoinositide 3-kinase (pi3k)-dependent by dephosphorylating phosphatidylinositol 3,4,5-trisphosphate (ptdinsp(3)).

GNAS (Guanine nucleotide-binding protein G(s) subunit alpha isoforms short) up-regulates the quantity of 3',5'-cyclic AMP (small molecule) (indirect).
  Evidence (PMID 12145344; Homo sapiens): HETEROTRIMERIC G PROTEINS are essential for cell signaling throughout the body. The stimulatory G protein, Gs, couples activation of a host of different transmembrane receptors to adenylyl cyclase stimulation, leading to intracellular generation of cAMP

GNAS up-regulates the activity of PLCB1 by binding.
  Evidence (PMID 8245028; Homo sapiens): The beta- but not the gamma- and delta-type isozymes of inositol phospholipid-specific phospholipase c (plc) are activated by g protein alpha q and beta gamma subunits.

GNAS up-regulates the activity of ADCY1 by binding.
  Evidence (PMID 17652154; Homo sapiens): Because adenylyl cyclases are directly activated by G(s)alpha and the carboxyl termini of the various Galpha proteins determine their receptor coupling specificity, we proposed a set of chimeric G(s)alpha where the COOH-terminal five amino acids are replaced by those of other Galpha proteins and used these to dissect the potential Galpha linked to a given GPCR

BTK (Tyrosine-protein kinase BTK) down-regulates the activity of MDM2 by phosphorylation.
  Evidence (PMID 29290977; Homo sapiens): Phosphorylation of MDM2 by BTK suppresses its ubiquitination activity.

ADCY1 (Adenylate cyclase type 1) up-regulates the quantity of 3',5'-cyclic AMP (small molecule) by chemical modification.
  Evidence (PMID 15385642; Homo sapiens): Adenylyl cyclases (AC), a family of enzymes that catalyze the synthesis of cyclic AMP, are critical regulators of cellular functions.

ADCY1 up-regulates the activity of PRKACA (indirect).
  Evidence (PMID 27065076; Homo sapiens): Adenylate cyclases (AC) produce cAMP from adenosin-tri-phosphate (ATP). High levels of cytosolic cAMP lead to activation of protein kinase A (PKA)

HDAC1 (Histone deacetylase 1) down-regulates the quantity of HES1 by transcriptional regulation (indirect).
  Evidence (PMID 18762022; Mus musculus): These data suggest that the GR recruits cellular HDAC activities to the Hes1 promoter, thereby conferring transcriptional repression in response to GC signaling.

HES1 (Transcription factor HES-1) represses the expression of PPARG by transcriptional regulation (indirect).
  Evidence (PMID 14614508; Homo sapiens, Hep-G2 cell): Overexpression of HES-1 fully repressed PPAR-g even in the presence of the ACREB inhibitor, showing that HES-1 acts downstream of CREB

PLCB1 (1-phosphatidylinositol 4,5-bisphosphate phosphodiesterase beta-1) up-regulates GNA11 by binding.
  Evidence (PMID 1322796; Homo sapiens): Plc-_1 stimulates hydrolysis of gq/11-bound gtp and acts as a gtpase-activating protein (gap) for its physiologic regulator, gq/11

PLCB1 up-regulates the quantity of 1,2-diacyl-sn-glycerol (small molecule) by chemical modification.
  Evidence (PMID 23880553; in vitro): Phospholipase C (PLC) enzymes convert phosphatidylinositol-4,5-bisphosphate into the second messengers diacylglycerol and inositol-1,4,5-triphosphate.

GNG12 (Guanine nucleotide-binding protein G(I)/G(S)/G(O) subunit gamma-12) down-regulates PRKACA by binding.
  Evidence (PMID 17251915; Homo sapiens): As pka suppresses the activity of gli, smo might use the stimulation of pi3k by galfai and gbetagamma subu- nits to block pka in cells that have high levels of camp.

GNG12 up-regulates PIK3CA by binding.
  Evidence (PMID 16293724; Homo sapiens, colonic cancer cell): We show that pge2 stimulates colon cancer cell growth through its heterotrimeric guanine nucleotide-binding protein (g protein)coupled receptor, ep2, by a signaling route that involves the activation of phosphoinositide 3-kinase and the protein kinase akt by free g protein bg subunits and the direct association of the g protein as subunit with the regulator of g protein signaling (rgs) domain of axin.

ERK1/2 (protein family: MAPK3, MAPK1) stabilizes MYC by phosphorylation at Ser62 (LLPTPPLsPSRRSGL).
  Evidence (PMID 11018017; Rattus norvegicus, embryonic fibroblast): Phosphorylation of Ser 62 is required for Ras-induced stabilization of Myc, likely mediated through the action of ERK.

ERK1/2 (protein family) down-regulates AR by phosphorylation at Ser516 (VSRVPYPsPTCVKSE).
  Evidence (PMID 18511414; Homo sapiens, prostate gland cancer cell): Map kinase-dependent phosphorylation at ar ser-515 was supported by the decrease in intensity of the slower migrating 23-kda band after treatment with both egf and increasing concentrations of the map kinase inhibitor, u0126

ERK1/2 (protein family) up-regulates the activity of PPARG by phosphorylation at Ser112 (AIKVEPAsPPYYSEK).
  Evidence (PMID 11733495; Homo sapiens): Moreover, the inhibition of erks 1 and 2 with a mek inhibitor, u1026, lead to an inhibition in the decay of ppargamma proteins, indicating that serine phosphorylation influences the degradation of ppargamma in fat cells.

ERK1/2 (protein family) up-regulates the activity of RHOA by phosphorylation at Thr100 (ENIPEKWtPEVKHFC).
  Evidence (PMID 26816343; Chlorocebus aethiops, COS-7 cell): We have recently reported that Rac1 is phosphorylated on threonine 108 (108T) by extracellular signal-regulated kinases (ERK) in response to epidermal growth factor (EGF) stimulation. Here, we provide evidence that RhoA is phosphorylated by ERK on 88S and 100T in response to EGF stimulation.

ERK1/2 (protein family) up-regulates the activity of PLCB1 by phosphorylation.
  Evidence (PMID 11287604; in vitro; inferred from 70% family members): Plc beta1 could be efficiently phosphorylated by activated mitogen-activated protein kinase but not by pka. The erk phosphorylation site was mapped to serine 982

ERK1/2 (protein family) up-regulates Survival (phenotype) (indirect).
  Evidence (PMID 11602185; Homo sapiens, monocyte, skeletal muscle): The GM-CSF promoted cell survival and proliferation correlated with MEK-1 dependent ERK1/2, Elk-1 and CREB phosphorylation and Egr-1, c-Fos expression as well as with increased STAT-5, AP-1, c-Myb and NF-kappaB DNA-binding.

ERK1/2 (protein family) up-regulates Differentiation (phenotype) (indirect).
  Evidence (PMID 19819937; Homo sapiens): In addition to the JAK2–STAT5 pathway, the Ras GTPase–extracellular signal-regulated kinase (Ras–ERK) pathway has also been implicated in signaling of IL-5 and is important for IL-5-dependent cell survival, proliferation and differentiation of eosinophils.

ERK1/2 (protein family) up-regulates Proliferation (phenotype) (indirect).
  Evidence (PMID 19819937; Homo sapiens): In addition to the JAK2–STAT5 pathway, the Ras GTPase–extracellular signal-regulated kinase (Ras–ERK) pathway has also been implicated in signaling of IL-5 and is important for IL-5-dependent cell survival, proliferation and differentiation of eosinophils.

AKT (protein family: AKT1, AKT2, AKT3) down-regulates the activity of EZH2 by phosphorylation at Ser21 (CWRKRVKsEYMRLRQ).
  Evidence (PMID 16224021; Homo sapiens): Enhancer of zeste homolog 2 (ezh2) is a methyltransferase that plays an important role in many biological processes through its ability to trimethylate lysine 27 in histone h3. Here, we show that akt phosphorylates ezh2 at serine 21 and suppresses its methyltransferase activity by impeding ezh2 binding to histone h3

AKT (protein family) down-regulates AR by phosphorylation at Ser215 (SGRAREAsGAPTSSK).
  Evidence (PMID 17470458; Homo sapiens, neuron): The work presented here is the first demonstration that phosphorylation at s215 and s792 by akt regulates ligand binding, and the subcellular distribution of the receptor

AKT (protein family) up-regulates Proliferation (phenotype) (indirect).
  Evidence (PMID 24743741; Homo sapiens): Activation of PDGFRα stimulates proliferation of PDGFRα(+) cells through PI3K-Akt and MEK2-MAPK signaling pathways, and aberrant accumulation of PDGFRα(+) cells was conspicuous in muscles of patients with both genetic and non-genetic muscle diseases.

AKT (protein family) up-regulates Survival (phenotype) (indirect).
  Evidence (PMID 15526160; Homo sapiens, mast cell): c-Kit promotes survival via PI3-kinase-dependent activation of Akt and phosphorylation of Bad, a pro-apoptotic molecule, at S136 in vivo.

AKT (protein family) up-regulates the activity of CREB1 by phosphorylation at Ser119 (EILSRRPsYRKILND).
  Evidence (PMID 9829964; Homo sapiens, HEK-293 cell): When overexpressed in serum-stimulated cells, Akt/PKB potently induced Ser-133 phosphorylation of CREB and promoted recruitment of CBP. Correspondingly, Akt/PKB stimulated target gene expression via CREB in a phospho(Ser-133)-dependent manner.

AKT (protein family) up-regulates the activity of MDM2 by phosphorylation at Ser188 (RKRHKSDsISLSFDE).
  Evidence (PMID 15169778; Homo sapiens): Stabilization of mdm2 via decreased ubiquitination is mediated by protein kinase b/akt-dependent phosphorylationhere we show that pkb inhibits mdm2 self-ubiquitination via phosphorylation of mdm2 on ser(166) and ser(188)

AKT (protein family) up-regulates PRKACA (indirect).
  Evidence (PMID 16537363; Homo sapiens, neuron): Indicating that akt positively regulates shh signaling by controlling pka-mediated gli inactivation.

PIP3 (small molecule) up-regulates the activity of AKT (protein family) by relocalization.
  Evidence (PMID 23119004; Homo sapiens): Binding of IGF to IGF-1R activates PI3K to generate PIP3 which in turn recruits and activates proteins that contain a pleckstrin homology ph) domain, including AKT and PDK1.

PIP3 (small molecule) up-regulates the activity of PDPK1 by relocalization.
  Evidence (PMID 21798082; Homo sapiens): Pip3 acts in turn as a docking site for two kinases, phosphoinositide-dependent kinase 1 (PDK1) and AKT, and the subsequent phosphorylation of AKT at serine 308 by PDK1, leading to AKT activation.

1,2-diacyl-sn-glycerol (small molecule) up-regulates PRKCA by binding.
  Evidence (PMID 14967450; Homo sapiens; PKCs (PRKCA, PRKCB and PRKCG) are activated by calcium and diacylglycerol (DAG) in the presence of phosphatidylserine.): The molecular requirements for diacylglycerol (dag) and calcium (ca2+) to promote pkc membrane translocation, the hallmark of pkc activation, have been clarified.

HGF (Hepatocyte growth factor) up-regulates the activity of MET by binding.
  Evidence (PMID 37450419; in vitro): Activation of MET by HGF. MET and HGF form the asymmetric 2 : 2 complex. The dimeric METundergoes autophosphorylation and activates downstream signaling pathways, leading to cellular responses

PRKACA (cAMP-dependent protein kinase catalytic subunit alpha) up-regulates the activity of PPARG (indirect).
  Evidence (PMID 20638365; Mus musculus, 3T3-L1 cell): Here we showed that cAMP-induced activation of protein kinase A (PKA) and Akt is essential for the transcriptional activation of PPAR-gamma

PRKACA down-regulates the activity of GNA13 by phosphorylation at Thr203 (ILLARRPtKGIHEYD).
  Evidence (PMID 12399457; Chlorocebus aethiops): PKA directly phosphorylates Galpha(13). Galpha(13)-T203A mutant (in COS-7 cells) could not be phosphorylated by PKA. PKA blocks Rho activation by phosphorylation of Galpha(13) Thr(203).

PRKACA up-regulates NCOA3 by phosphorylation at Ser857 (PPYNRAVsLDSPVSV).
  Evidence (PMID 22505454; Homo sapiens): Herein, we report the successful identification of six functional in vivo src-3 phosphorylation sites.

PRKACA down-regulates the activity of RHOA by phosphorylation at Ser188 (ARRGKKKsGCLVL).
  Evidence (PMID 12654918; Mus musculus): PKA phosphorylates RhoA on Ser188. the addition of a negative charge to Ser188 is sufficient to diminish both RhoA activation and activity within the context of a cell.

PRKACA up-regulates the activity of CREB1 by phosphorylation at Ser119 (EILSRRPsYRKILND).
  Evidence (PMID 8336722; Rattus norvegicus, PC-12 cell): The degree of CREB phosphorylation, assessed with antiserum specific for CREB phosphorylated at Ser-133, correlated with the amount of PKA liberated. The time course of phosphorylation closely paralleled the nuclear entry of the catalytic subun

PIK3CA (Phosphatidylinositol 4,5-bisphosphate 3-kinase catalytic subunit alpha isoform) up-regulates the activity of BTK by phosphorylation.
  Evidence (PMID 10201980; Mus musculus, myeloma cell line): Activation of Btk occurs by transphosphorylation of tyrosine 551 in the catalytic domain, resulting in a dramatic increase in the catalytic activity of the kinase (11, 12, 13). This allows for autophosphorylation at tyrosine 223 in the SH3 domain (14). Both Lyn and Syk have been demonstrated to be involved in BCR-mediated Btk activation (11), but processes that drive colocalization of these kinases are ill-defined. Recently, it was suggested that phosphatidylinositol 3-kinase (PI3-K) is also involved in Btk activation

PIK3CA up-regulates Survival (phenotype) (indirect).
  Evidence (PMID 14665640; Chlorocebus aethiops, COS cell): Signal transduction pathways triggered by Tie2 have been extensively examined. Tyr-1101of Tie2 directly associates in a phosphotyrosine (pTyr)-dependent manner with the p85 regulatory subunit of phosphatidylinositol (PI) 3-kinase, which in turn activate PI 3-kinase, leading to cell motility and survival

PIK3CA up-regulates the activity of AKT (protein family) (indirect).
  Evidence (PMID 19573809; Homo sapiens, breast cancer cell): However, here we show through phosphoprotein profiling and functional genomic studies that many PIK3CA mutant cancer cell lines and human breast tumors exhibit only minimal AKT activation and a diminished reliance on AKT for anchorage-independent growth

PIK3CA up-regulates the quantity of PIP3 (small molecule) by chemical modification.
  Evidence (PMID 24647478; Homo sapiens; AKT is a serine-threonine protein kinase that plays important roles in cell growth, proliferation and apoptosis. It is activated after binding to phosphatidylinositol phosphates (PIPs) with phosphate s at positions 3, 4 and 3,4,5 on the inositol ring): Stimulation of tyrosine kinase receptors initiates a signaling cascade that activates pi3k. Activated pi3k uses pip2 to generate pip3, which recruit akt to the plasma membrane through its pleckstrin homology (ph) domain, permitting its activation by pdks.

MDM2 (E3 ubiquitin-protein ligase Mdm2) destabilizes PPARG by ubiquitination.
  Evidence (PMID 26718225; Homo sapiens, SW-480 cell): Here, we found that nuclear EGFR induced phosphorylation of PPARγ at Tyr-74 leading to PPARγ ubiquitination and degradation by mouse double minute 2 (MDM2) ubiquitin ligase.

MDM2 destabilizes HDAC1 by ubiquitination at Lys74 (YHSDDYIkFLRSIRP).
  Evidence (PMID 26832969; Homo sapiens): MDM2 induces ubiquitination of HDAC1 in VSMCs. Under calcification inducing conditions, proteasomal degradation of HDAC1 precedes VC and it is mediated by MDM2 E3 ubiquitin ligase that initiates HDAC1 K74 ubiquitination.

MDM2 down-regulates the activity of GNAS by binding.
  Evidence (PMID 18948082; Homo sapiens, HEK-293 cell): Western blotting showed that increased MDM2 expression decreased Gαs protein content in HEK293 cells (Fig. 4B). Taken together, these data indicate that MDM2 binds to Gαs and has a direct impact on Gαs protein content.

MDM2 destabilizes TP53 by ubiquitination.
  Evidence (PMID 22337874; Homo sapiens): The E3 ubiquitin ligase, MDM2, uses a dual-site mechanism to ubiquitinate and degrade the tumor suppressor protein p53, involving interactions with the N-terminal hydrophobic pocket and the acidic domain of MDM2.

PDPK1 (3-phosphoinositide-dependent protein kinase 1) up-regulates the activity of AKT (protein family) by phosphorylation at Thr308 (KDGATMKtFCGTPEY).
  Evidence (PMID 15718470; Homo sapiens): Akt/PKB activation requires the phosphorylation of Thr308 in the activation loop by the phosphoinositide-dependent kinase 1 (PDK1) and Ser473 within the carboxyl-terminal hydrophobic motif by an unknown kinase.

PDPK1 up-regulates PRKCA by phosphorylation.
  Evidence (PMID 15209375; Homo sapiens): One of the most studied events controlled by ptdins(3,4,5)p3, comprises the activation of a of agc family protein kinases, including isoforms of protein kinase b (pkb)/akt, p70 ribosomal s6 kinase (s6k), serum and glucocorticoid-induced protein kinase (sgk) and protein kinase c (pkc), which play crucial roles in regulating physiological processes relevant to metabolism, growth, proliferation and survival. Here, we review recent biochemical, genetic and structural studies on the 3-phosphoinositide-dependent protein kinase-1 (pdk1), which phosphorylates and activates the agc kinase members regulated by pi 3-kinase. We also discuss whether inhibitors of pdk1 might have chemotherapeutic potential in the treatment of cancers in which the pdk1-regulated agc kinases are constitutively activated.

MET (Hepatocyte growth factor receptor) up-regulates Metastasis (phenotype) (indirect).
  Evidence (PMID 22035268; Homo sapiens, prostate cancer cell line): C-Met expression and activation appears to be one of the common mechanisms of resistance to other targeted therapies. Given these multiple roles of c-Met in prostate cancer, several c-Met inhibitors have been developed. Evidence to date suggests that aberrant activation of the HGF/c-Met axis in prostate cancer epithelial cells appears to be a relatively late event in tumor progression. C-Met expression increases in advanced stages of the disease, with the highest expression observed in bone metastases.

PRKCA (Protein kinase C alpha type) up-regulates NKX3-1 by phosphorylation at Ser48 (RQGGRTSsQRQRDPE).
  Evidence (PMID 11980664; Homo sapiens, prostate gland cancer cell): Phosphorylation of wild-type nkx3.1 decreased the apparent binding affinity of the protein for the consensus sequence by 3-fold relative to the nonphosphorylated protein (fig. 3) _ .

PRKCA up-regulates GNAZ by phosphorylation at Ser16 (EKEAARRsRRIDRHL).
  Evidence (PMID 9166747; Homo sapiens, kidney): Functional role of amino-terminal serine16 and serine27 of g alphaz in receptor and effector coupling.

PRKCA up-regulates Proliferation (phenotype) (indirect).
  Evidence (PMID 15730925; Homo sapiens, Hep-G2 cell): PKC-alpha asODN (antisense oligonucleotides) could inhibit the growth and proliferation of HepG2 and induce its apoptosis by blocking the cell signal transduction related to PKC-alpha in vitro, and may be potentially used in the prevention and management of recurrent and metastatic HCC.

PRKCA acts, with unknown effect, on PLCB1 by phosphorylation at Ser887 (HSQPAPGsVKAPAKT).
  Evidence (PMID 11278470; Mus musculus, 3T3-Swiss albino cell): . Two-dimensional phosphopeptide mapping and site-directed mutagenesis demonstrated that PKC promoted phosphorylation of PLC beta1 at serine 887 in the nucleus of IGF-I-treated cells. Overexpression of either a PLC beta1 mutant in which the PKC phosphorylation site Ser(887) was replaced by alanine, or a dominant-negative PKC alpha, resulted in a sustained activation of nuclear PLC following IGF-I stimulation.

PRKCA up-regulates the activity of TP53 by phosphorylation at Ser371 (AHSSHLKsKKGQSTS).
  Evidence (PMID 9571186; in vitro): Here, we demonstrate that cotransfection of p53 with either PKC alpha or PKC zeta increases p53's transcriptional activity. Mutagenesis of p53 indicates that serine 371 is the major site for phosphorylation by PKC alpha in vitro.

PRKCA down-regulates the activity of HES1 by phosphorylation at Ser38 (ASEHRKSsKPIMEKR).
  Evidence (PMID 9389649; in vitro): Endogenous HES-1 DNA-binding activity is post-translationally inhibited during NGF signaling in vivo, and phosphorylation of PKC consensus sites in the HES-1 DNA-binding domain inhibits DNA binding by purified HES-1 in vitro.

PRKCA down-regulates MET by phosphorylation at Ser985 (PHLDRLVsARSVSPT).
  Evidence (PMID 8294430; Homo sapiens): These data show that phosphorylation of ser985 is a key mechanism for the negative regulation of hgf/sf receptor.

Genes: ADCY1, AGT, AGTR1, AKT1, AKT2, AKT3, AR, BDKRB1, BDKRB2, BTK, CREB1, CXCR4, EDNRA, ERG, EZH2, F2R, FOXA1, GNA11, GNA12, GNA13, GNA14, GNA15, GNAI1, GNAI3, GNAL, GNAO1, GNAQ, GNAS, GNAZ, GNG12, GRP, GRPR, HDAC1, HES1, HGF, LPAR1, MAPK1, MAPK3, MDM2, MET, MYC, NCOA2, NCOA3, NKX3-1, PDPK1, PIK3CA, PLCB1, PPARG, PRKACA, PRKCA, PTEN, PTGER2, PTGER4, RHOA, SPOP, TMPRSS2, TP53, UBE2C